Pathway figure: Complex natural product production methods and options
Paper: PMC7803631
